Organism: Acinetobacter baumannii (strain AYE)

Sub-pathway: phosphatidylethanolamine from CDP-diacylglycerol
Step 2 of 2: Phosphatidylserine decarboxylase proenzyme, gene psd (ABAYE0104), UniProt B0V9W1, EC 4.1.1.65
  a 1,2-diacyl-sn-glycero-3-phospho-L-serine + H(+) = a 1,2-diacyl-sn-glycero-3-phosphoethanolamine + CO2 [RHEA:20828]
  Cofactors: pyruvate
  Location: Cell membrane; Peripheral membrane protein
  Evidence for the pathway: by sequence model

Pathway: phosphatidylethanolamine biosynthesis (phospholipid metabolism) in Acinetobacter baumannii (strain AYE).
